DNMT3A (Homo sapiens): relations recorded in HumanCyc
These relations were computed from reaction records, so a cited paper may support only one of the underlying steps.

DNMT3A catalyses a step that follows the step catalysed by ALKBH1; ALKBH3; ALKBH4; ALKBH5; ALKBH7; MAT1A [PMID 9175157]; MAT2A [PMID 9175157]; MAT2B [PMID 9175157].
DNMT3A catalyses a step that precedes the step catalysed by AHCY [PMID 18769049]; AHCYL1; AHCYL2; TET1 [PMID 20639862].
DNMT3A controls consumption of S-adenosyl-L-methionine zwitterion [PMID 12154403, 16357870, 17083569, 18223688, 18346456, 19859801 and 8 more].
DNMT3A controls production of S-adenosyl-L-homocysteine zwitterion [PMID 12154403, 16357870, 17083569, 18223688, 18346456, 19859801 and 8 more].